L-glutamate biosynthesis IV

Organism: Arabidopsis thaliana
Source: AraCyc 15.0

Identifier: GLUGLNSYN-PWY
Synonyms: L-glutamate biosynthesis from L-glutamine
Pathway class: L-glutamate Biosynthesis
Evidence: experimental

Summary:
Glutamate synthase (glutamine-oxoglutarate aminotransferase, GOGAT) is an important enzyme involved in ammonia (nitrogen) assimilation. Arabidopsis, like many other plants, has both NADH-dependent and Ferredoxin-dependent GOGAT (Fd-GOGAT). The ferredoxin-dependent GOGAT is the predominant form found in Arabidopsis (L-glutamate biosynthesis V).

Steps:
1. H+ + NADH + 2-oxoglutarate + L-glutamine => NAD+ + 2 L-glutamate (EC 1.4.1.14; GLUTAMATE-SYNTHASE-NADH-RXN)
   enzyme: glutamate synthase (NADH), encoded by AT5G53460.1; evidence: author statement, PMID 7640525

Genes (1): GLT1
